Curated chemical-gene interactions, Comparative Toxicogenomics Database
Organism: Mus musculus

The compound results in increased expression of protein:
- Il1b, Il6, Lcn2, Mpo, Tnf (PMID 36539404)
- Nos2 (PMID 37719200)

The compound results in decreased expression of mRNA:
- Defb3, Il22, Muc2, Pparg, Reg3g (PMID 36539404)

The compound affects the localization of protein:
- Ahr (PMID 36539404)

The compound results in increased phosphorylation of protein:
- Myl9 (PMID 36539404)

The compound results in increased expression of mRNA:
- Mylk (PMID 36539404)

The compound results in increased mutagenesis of protein:
- Trp53 (PMID 37719200)

Interactions in context:
- [the compound co-treated with Tamoxifen] results in increased expression of CCL4 mRNA (PMID 35468944)
- [the compound co-treated with Tamoxifen] results in increased expression of GZMA mRNA (PMID 35468944)
- [the compound co-treated with Tamoxifen] results in increased expression of GZMB mRNA (PMID 35468944)
- [the compound co-treated with Tamoxifen] results in increased expression of IFNG mRNA (PMID 35468944)
- the compound promotes the reaction [Dextran Sulfate results in increased expression of IL1B protein] (PMID 36539404)
- [SLC6A4 protein affects the susceptibility to the compound] which affects the expression of IL1B protein (PMID 36539404)
- IL23A results in increased susceptibility to the compound (PMID 33989521)
- the compound promotes the reaction [Dextran Sulfate results in increased expression of IL6 protein] (PMID 36539404)
- [Dietary Fats co-treated with the compound] results in increased expression of IL6 protein (PMID 37719200)
- [SLC6A4 protein affects the susceptibility to the compound] which affects the expression of IL6 protein (PMID 36539404)
- [the compound co-treated with Tamoxifen] results in increased expression of KLRC1 mRNA (PMID 35468944)
- [the compound co-treated with Tamoxifen] results in increased expression of KLRD1 mRNA (PMID 35468944)
- the compound promotes the reaction [Dextran Sulfate results in increased expression of LCN2 protein] (PMID 36539404)
- the compound promotes the reaction [Dextran Sulfate results in increased expression of MPO protein] (PMID 36539404)
- [SLC6A4 protein affects the susceptibility to the compound] which affects the expression of MPO protein (PMID 36539404)
- [the compound co-treated with Tamoxifen] results in increased expression of NKG7 mRNA (PMID 35468944)
- [Dietary Fats co-treated with the compound] results in increased expression of NOS2 protein (PMID 37719200)
- SLC6A4 protein affects the susceptibility to the compound (PMID 36539404)
- [SLC6A4 protein affects the susceptibility to the compound] which affects the expression of TNF protein (PMID 36539404)
- the compound promotes the reaction [Dextran Sulfate results in increased expression of TNF protein] (PMID 36539404)

Effects on cell and tissue processes:
- [Tartrazine co-treated with the compound] results in decreased cell population proliferation, in Neural Stem Cells, Cell Line, Transformed (PMID 20077213)
- [6-hydroxy-5-((p- sulfophenyl)azo)-2-naphthalenesulfonic acid disodium salt co-treated with the compound] results in decreased cellular metabolic process, in Neural Stem Cells, Cell Line, Transformed (PMID 20077213)
- [the compound co-treated with Amaranth Dye] results in decreased cellular metabolic process, in Neural Stem Cells, Cell Line, Transformed (PMID 20077213)
- [the compound co-treated with brilliant blue] results in decreased cellular metabolic process, in Neural Stem Cells, Cell Line, Transformed (PMID 20077213)
- the compound results in decreased cellular metabolic process, in Neural Stem Cells, Cell Line, Transformed (PMID 20077213)
- [Tartrazine co-treated with the compound] results in decreased cellular metabolic process, in Neural Stem Cells, Cell Line, Transformed (PMID 20077213)
- the compound results in increased DNA catabolic process, endonucleolytic, in Colon (PMID 12160896, 37719200)
- the compound results in increased DNA catabolic process, endonucleolytic, in Stomach (PMID 12160896)
- the compound results in increased DNA catabolic process, endonucleolytic, in Lung (PMID 12160896)
- the compound results in decreased embryonic morphogenesis, in Embryonic Stem Cells, Cells, Cultured (PMID 28927898)
- [the compound co-treated with Dietary Fats] affects host-mediated regulation of intestinal microbiota composition, in Feces (PMID 37719200)
- [the compound co-treated with Tamoxifen] results in increased positive regulation of apoptotic process, in Cecum, Epithelial Cells (PMID 35468944)
- [the compound co-treated with Tamoxifen] results in increased positive regulation of inflammatory response, in Cecum (PMID 35468944)
- the compound results in increased production of molecular mediator involved in inflammatory response, in Colon (PMID 37719200)
- [the compound results in increased production of molecular mediator involved in inflammatory response] which results in increased expression of NOS2 protein, in Colon (PMID 37719200)
- [Dietary Fats co-treated with the compound] results in increased production of molecular mediator involved in inflammatory response, in Colon (PMID 37719200)
- [[Dietary Fats co-treated with the compound] results in increased production of molecular mediator involved in inflammatory response] which results in increased expression of NOS2 protein, in Colon (PMID 37719200)
- the compound affects serotonin metabolic process, in Colon (PMID 36539404)
- [the compound affects serotonin metabolic process] which results in increased abundance of Serotonin, in Colon (PMID 36539404)
- the compound promotes the reaction [[Dextran Sulfate affects serotonin metabolic process] which results in increased abundance of Serotonin], in Colon (PMID 36539404)
- SLC6A4 protein affects the reaction [the compound promotes the reaction [[Dextran Sulfate affects serotonin metabolic process] which results in increased abundance of Serotonin]], in Colon (PMID 36539404)

Compound: Allura Red AC Dye (MeSH C005915)
